Prkra (MGI:MGI:1344375)
GO-CAM causal activity model. Organism: Mus musculus.

Annotated activities:
- Prkra acts causally upstream of or within cellular response to oxidative stress [direct assay: PMID 10336432]
- Prkra acts causally upstream of or within positive regulation of intrinsic apoptotic signaling pathway [direct assay: PMID 12181197]
- Prkra acts causally upstream of or within skeletal system morphogenesis [mutant phenotype: PMID 16571658]
- Prkra acts causally upstream of or within protein phosphorylation [direct assay: PMID 10336432]
- Prkra acts causally upstream of or within ear development [mutant phenotype: PMID 26234751]
- Prkra acts causally upstream of or within middle ear morphogenesis [mutant phenotype: PMID 16571658]
- Prkra acts causally upstream of or within outer ear morphogenesis [mutant phenotype: PMID 16571658]
Other statements:
- Prkra (located in intracellular anatomical structure) [direct assay: PMID 16571658]